EC 2.7.7.27: glucose-1-phosphate adenylyltransferase (BRENDA) (part 14 of 15)
Reaction: ATP + alpha-D-glucose 1-phosphate = diphosphate + ADP-glucose

Protein in Streptococcus mutans: glgC (M9TIK1), glgD (M9TG57) (M9TIK1 i.e. subunit GlgC, M9TG57 i.e. subunit GlgD) [Asencion Diez 2013]
Substrates and products in Streptococcus mutans: ATP + alpha-D-glucose 1-phosphate -> diphosphate + ADP-glucose [Asencion Diez 2013]
Metals and ions in Streptococcus mutans: Mg2+ (subunit GlgC, S0.5 value 1.55 mM and Hill coefficient 1.7, complex of GlgC/GlgD, S0.5 value 2.36, hill coefficient 1.6) [Asencion Diez 2013]
Activators (+) in Streptococcus mutans: D-fructose 1,6-bisphosphate (activates GlgC by twofold, but has no effect on GlgC/GlgD complex. In the presence of D-fructose 1,6-bisphosphate GlgC becomes sensitive to inhibitors phosphoenolpyruvate and inorganic salts) [Asencion Diez 2013]
Inhibitors (-) in Streptococcus mutans: ammonium sulfate (inhibits both subunit GlgC and GlgC/GlgD complex) [Asencion Diez 2013]; KCl (inhibits GlgC/GlgD complex, no effect on subunit GlgC alone) [Asencion Diez 2013]; NaCl (inhibits GlgC/GlgD complex, no effect on subunit GlgC alone) [Asencion Diez 2013]; phosphate (inhibits both subunit GlgC and GlgC/GlgD complex) [Asencion Diez 2013]; phosphoenolpyruvate (inhibitory to GlgC/GlgD complex, inhibitory to subunit GlgC only in presence of fructose 1,6-bisphosphate) [Asencion Diez 2013]
KM in Streptococcus mutans: 0.07 mM for alpha-D-glucose 1-phosphate (S0.5 value, Hill coefficient 1.2, GlgC/GlgD complex, pH 8.0, 37°C) [Asencion Diez 2013]; 0.37 mM for ATP (S0.5 value, Hill coefficient 1.5, subunit GlgC in presence of fructose 1,6-bisphosphate, pH 8.0, 37°C) [Asencion Diez 2013]; 1.18 mM for ATP (S0.5 value, Hill coefficient 3.7, GlgC/GlgD complex, pH 8.0, 37°C) [Asencion Diez 2013]; 2.04 mM for alpha-D-glucose 1-phosphate (S0.5 value, Hill coefficient 1.7, subunit GlgC in presence of fructose 1,6-bisphosphate, pH 8.0, 37°C) [Asencion Diez 2013]; 3.42 mM for ATP (S0.5 value, Hill coefficient 1.2, subunit GlgC, pH 8.0, 37°C) [Asencion Diez 2013]; 3.44 mM for alpha-D-glucose 1-phosphate (S0.5 value, Hill coefficient 0.9, subunit GlgC, pH 8.0, 37°C) [Asencion Diez 2013]
Function in Streptococcus mutans: physiological function (when expressed individually, subunit GlgC has ADP-Glc diphosphorylase activity, whereas subunit GlgD is inactive. The coexpressed GlgC/GlgD protein is one order of magnitude more active than subunit GlgC alone. Fructose-1,6-bis-phosphate activates GlgC by twofold, but has no effect on GlgC/GlgD. Phosphoenolpyruvate and inorganic salts inhibit GlgC/GlgD without affecting GlgC. In the presence of fructose-1,6-bis-phosphate GlgC acquires a GlgC/GlgD-like behaviour, becoming sensitive to the stated inhibitors) [Asencion Diez 2013]
Names used in Streptococcus mutans: GlgC [Asencion Diez 2013]; GlgD [Asencion Diez 2013]

Protein in Ipomoea batatas: O81274, Q42859 (O81274: sweet potato, small subunit; Q42859: sweet potato, small subunit) [Crevillen 2003]; sweet potato, White Star [Bae 1997]; isoforms ibAGP1 and ibAGP2 [Kwak 2006]; P93476 (gene agp2; P93476: AGP1; gene AGP1 encoding the small subunit) [Kwak 2008]
Substrates and products in Ipomoea batatas: ATP + alpha-D-glucose 1-phosphate -> diphosphate + ADP-glucose [Crevillen 2003, Bae 1997]
Source tissue in Ipomoea batatas: leaf [Crevillen 2003, Bae 1997]; stem [Crevillen 2003, Bae 1997]; tuber [Crevillen 2003, Bae 1997]; comparison of expression of sTL1 and sTL2 in different tissues [Bae 1997]; root [Bae 1997]; root (expression of isoform ibAGP2 primarily during the early stages of root development, of isoform ibAGP1 abundantly in the later stages, during which a profound level of starch accumulation occurs. antagonistic regulation of the two isoforms promoters in response to endogenous sucrose levels) [Kwak 2006]
Cloning in Ipomoea batatas: cloning of two novel isoforms of small subunit enzyme, designated sTL1 and sTL2, expression of sTL1 is induced by exogenous sucrose and light, expression of sTL2 remains unaffected, although both genes are normally expressed in the leaf [Bae 1997]; gene agp1, DNA and amino acid sequence analysis [Kwak 2008]; gene agp2, expression in transgenic Arabidopsis thaliana plants, the transit peptide sequence of ibAGP2, TP2, is capable of targeting protein into the chloroplast in the Arabidopsis protoplasts, spatial activity of the ibAGP2 promoter in transgenic plants, effect of TP2 at various Arabidopsis thaliana plant developmental stages and different tissues, overview [Kwak 2008]
Names used in Ipomoea batatas: ADP-glucose pyrophosphorylase [Kwak 2008]; AGP1 [Kwak 2008]; AGP2 [Kwak 2008]

Protein in Nostoc sp.: PCC 7120 [Ballicora 2004]; glgC (P30521) [Kuhn 2013]
Natural substrates and products in Nostoc sp.: ATP + alpha-D-glucose 1-phosphate -> diphosphate + ADP-glucose (first committed step in synthesis of ADP-glucose) [Ballicora 2004]
Substrates and products in Nostoc sp.: ATP + alpha-D-glucose 1-phosphate -> diphosphate + ADP-glucose [Ballicora 2004]
Activators (+) in Nostoc sp.: 3-phosphoglycerate [Ballicora 2004]; 3-phosphoglycerate (activation kinetics. 50% of the maximal velocity at 0.075 mM) [Kuhn 2013]; fructose 1,6-bisphosphate (activation kinetics. 50% of the maximal velocity at 0.30 mM) [Kuhn 2013]; fructose 6-phosphate (activation kinetics. 50% of the maximal velocity at 1.6 mM) [Kuhn 2013]; glucose 6-phosphate (activation kinetics. 50% of the maximal velocity at 0.40 mM) [Kuhn 2013]
Inhibitors (-) in Nostoc sp.: phosphate [Ballicora 2004]
Subunits in Nostoc sp.: homotetramer [Ballicora 2004]
Names used in Nostoc sp.: ADP-glucose pyrophosphorylase [Ballicora 2004]; ADPGlc PPase [Ballicora 2004]

Protein in Lens culinaris: studied in [Seferoglu 2013]
Substrates and products in Lens culinaris: ATP + alpha-D-glucose 1-phosphate <=> diphosphate + ADP-glucose [Seferoglu 2013]
Metals and ions in Lens culinaris: Mg2+ (Km value 3.0 mM for long day photoperiod, 1.2 mM for short day photoperiod) [Seferoglu 2013]
Activators (+) in Lens culinaris: 3-phosphoglycerate (half-maximal activation at 0.25 mM for long day photoperiod, at 0.33 mM at short day photoperiod) [Seferoglu 2013]
Inhibitors (-) in Lens culinaris: phosphate [Seferoglu 2013]
Ki in Lens culinaris: 3.95 mM for phosphate (pH 7.4, 37°C, short day photoperiod) [Seferoglu 2013]; 4.26 mM for phosphate (pH 7.4, 37°C, long day photoperiod) [Seferoglu 2013]
KM in Lens culinaris: 0.071 mM for alpha-D-glucose 1-phosphate (pH 7.4, 37°C, long day photoperiod) [Seferoglu 2013]; 0.15 mM for alpha-D-glucose 1-phosphate (pH 7.4, 37°C, short day photoperiod) [Seferoglu 2013]; 0.18 mM for ATP (pH 7.4, 37°C, long day photoperiod) [Seferoglu 2013]; 0.31 mM for ATP (pH 7.4, 37°C, short day photoperiod) [Seferoglu 2013]
Expression in Lens culinaris: the transcription of different isoforms of the large and the small subunits of the lentil enzyme are differentially regulated when the photoperiod shifts from long-day to short-day in stem and leaves. While transcript levels of large subunit LS1 and small subunit SS2 in leaf significantly decrease, overall transcript levels of small subunit SS1 increase in short-day regime [Seferoglu 2013]

Protein in Rhodobacter gelatinosa / Rhodobacter globiformis / Rhodocyclus purpureus: studied in [Ballicora 2004]
Natural substrates and products in Rhodobacter gelatinosa / Rhodobacter globiformis / Rhodocyclus purpureus: ATP + alpha-D-glucose 1-phosphate -> diphosphate + ADP-glucose (first committed step in synthesis of ADP-glucose) [Ballicora 2004]
Substrates and products in Rhodobacter gelatinosa / Rhodobacter globiformis / Rhodocyclus purpureus: ATP + alpha-D-glucose 1-phosphate -> diphosphate + ADP-glucose [Ballicora 2004]
Activators (+) in Rhodobacter gelatinosa / Rhodobacter globiformis / Rhodocyclus purpureus: D-fructose 1,6-diphosphate [Ballicora 2004]; D-fructose 6-phosphate [Ballicora 2004]; pyruvate [Ballicora 2004]
Inhibitors (-) in Rhodobacter gelatinosa / Rhodobacter globiformis / Rhodocyclus purpureus: AMP [Ballicora 2004]; diphosphate [Ballicora 2004]
Subunits in Rhodobacter gelatinosa / Rhodobacter globiformis / Rhodocyclus purpureus: homotetramer [Ballicora 2004]
Names used in Rhodobacter gelatinosa / Rhodobacter globiformis / Rhodocyclus purpureus: ADP-glucose pyrophosphorylase [Ballicora 2004]; ADPGlc PPase [Ballicora 2004]

Protein in Malus domestica: studied in [Chen 2007]
Natural substrates and products in Malus domestica: ATP + alpha-D-glucose 1-phosphate <=> ADP-D-glucose + diphosphate [Chen 2007]
Metals and ions in Malus domestica: Mg2+ [Chen 2007]
Inhibitors (-) in Malus domestica: dithiothreitol (inhibition is prevented by pre- or by coincubation with 3-phophoglycerate, but incubation of already inhibited enzyme with 3-phophoglycerate may not reverse the inhibition) [Chen 2007]; DTT (3-phosphoglycerate protects completely when added before the inhibition, but does not affect the enzyme activity after inhibition by DTT takes place) [Chen 2007]
Source tissue in Malus domestica: leaf [Chen 2007]
pH optimum in Malus domestica: 8 (assay at) [Chen 2007]
Temperature optimum in Malus domestica: 37 °C (assay at) [Chen 2007]
Renaturation in Malus domestica: inhibition of enzyme by dithiothreitol is prevented by pre- or by coincubation with 3-phophoglycerate, but incubation of already inhibited enzyme with 3-phophoglycerate may not reverse the inhibition [Chen 2007]
Names used in Malus domestica: ADP-glucose pyrophosphorylase [Chen 2007]; AGPase [Chen 2007]

Protein in Fragaria x ananassa: gpS (Q6R2I8) [Park 2006]; cv. Noyobou, genes fagS and fagL encoding the small and large subunits FagS and FagL [Park 2007]
Natural substrates and products in Fragaria x ananassa: a key enzyme in starch biosynthesis, its expression is regulated at both the transcriptional and post-transcriptional levels during fruit ripening, overview [Park 2007]
Source tissue in Fragaria x ananassa: leaf (AGPase subunits shows ubiquitous and leaf-specific expression patterns, overview) [Park 2007]
Variants in Fragaria x ananassa: generation of transgenic plants bearing antisense DNA of enzyme small subunit FagpS. Most transgenic fruit do not show differences in weight and hardness, but starch content in fruit is decreased to 27-47% and total soluble sugar content is increased to 16-37% compared to control. Sugar contents are particularly higher in the red stage of fruit. In other tissues, FagpS expression levle is similar to wild-type [Park 2006]
Subunits in Fragaria x ananassa: AGPase conatins small and large subunits FagS and FagL. FagS has a unique Glu-Thr-Cys-Leu, ETCL, motif instead of the typical Citru motif QTCL [Park 2007]
Application in Fragaria x ananassa: agriculture (generation of transgenic plants bearing antisense DNA of enzyme small subunit FagpS. Most transgenic fruit do not show differences in weight and hardness, but starch content in fruit is decreased to 27-47% and total soluble sugar content is increased to 16-37% compared to control. Sugar contents are particularly higher in the red stage of fruit. In other tissues, FagpS expression level is similar to wild-type) [Park 2006]
Names used in Fragaria x ananassa: ADP-glucose pyrophosphorylase [Park 2007]; AGPase [Park 2007]

Protein in Glycine max: studied in [Chen 2007]
Natural substrates and products in Glycine max: ATP + alpha-D-glucose 1-phosphate <=> ADP-D-glucose + diphosphate [Chen 2007]
Metals and ions in Glycine max: Mg2+ [Chen 2007]
Activators (+) in Glycine max: 3-phosphoglycerate (in leaves 2-3fold, DTT highly decreases the activation) [Chen 2007]
Source tissue in Glycine max: leaf [Chen 2007]
pH optimum in Glycine max: 8 (assay at) [Chen 2007]
Temperature optimum in Glycine max: 37 °C (assay at) [Chen 2007]
Names used in Glycine max: ADP-glucose pyrophosphorylase [Chen 2007]; AGPase [Chen 2007]

Protein in [Chlorella] fusca: studied in [Ballicora 2004]
Natural substrates and products in [Chlorella] fusca: ATP + alpha-D-glucose 1-phosphate -> diphosphate + ADP-glucose (first committed step in synthesis of ADP-glucose) [Ballicora 2004]
Substrates and products in [Chlorella] fusca: ATP + alpha-D-glucose 1-phosphate -> diphosphate + ADP-glucose [Ballicora 2004]
Activators (+) in [Chlorella] fusca: 3-phosphoglycerate [Ballicora 2004]
Inhibitors (-) in [Chlorella] fusca: phosphate [Ballicora 2004]
Subunits in [Chlorella] fusca: heterotetramer [Ballicora 2004]
Names used in [Chlorella] fusca: ADP-glucose pyrophosphorylase [Ballicora 2004]; ADPGlc PPase [Ballicora 2004]

Protein in Oryza sativa Japonica Group: AGPS2 (P15280) (small subunit) [Sarma 2014]
Localisation in Oryza sativa Japonica Group: amyloplast [Sarma 2014]; chloroplast [Sarma 2014]
Subunits in Oryza sativa Japonica Group: heterotetramer (2 * 56104, small subunit, plus 2 * x, large subunit, calculated and molecular modeling) [Sarma 2014]
Molecular weight in Oryza sativa Japonica Group: 56104 Da [Sarma 2014]
pI in Oryza sativa Japonica Group: 6.6 (calculated) [Sarma 2014]
Crystal structure in Oryza sativa Japonica Group: comparison of three-dimensional structure, substrate, and inhibitor binding specificity of AGPase small subunit from Oryza sativa ssp. japonica, Hordeum vulgare, and Triticum aestivum. Rearrangements of secondary structure elements, substrate, and inhibitor binding residues are strongly conserved and follow common folding pattern and orientation within monocot and dicot crop plants displaying a similar mode of allosteric regulation and catalytic mechanism [Sarma 2014]
Names used in Oryza sativa Japonica Group: AGPS [Sarma 2014]

Protein in Escherichia coli B / ATCC 11303: studied in [Dietzler 1984, Haugen 1976, Preiss 1978]
Natural substrates and products in Escherichia coli B / ATCC 11303: ATP + alpha-D-glucose 1-phosphate <=> diphosphate + ADP-glucose (first unique reaction in synthesis of alpha-1,4-glucosidic linkage) [Preiss 1978]; ATP + alpha-D-glucose 1-phosphate <=> diphosphate + ADP-glucose (major regulated step in the bacterial glycogen biosynthesis pathway) [Preiss 1978]
Substrates and products in Escherichia coli B / ATCC 11303: ATP + alpha-D-glucose 1-phosphate -> diphosphate + ADP-glucose [Dietzler 1984]; ATP + alpha-D-glucose 1-phosphate <=> diphosphate + ADP-glucose [Haugen 1976]; ATP + alpha-D-glucose 1-phosphate -> diphosphate + ADP-glucose (substrate binding studies: 1 mol glucose 1-phosphate per mol subunit, 4 mol ADP-glucose per mol tetrameric enzyme) [Preiss 1978]; ATP + alpha-D-glucose 1-phosphate <=> diphosphate + ADP-glucose (substrate binding studies: 1 mol glucose 1-phosphate per mol subunit, 4 mol ADP-glucose per mol tetrameric enzyme) [Preiss 1978]

Protein in Vicia faba: AGPC (P52416), AGPP (P52417) (AGPC (P52416): large subunit; AGPC (P52416): SS1; AGPP (P52417): SS2) [Crevillen 2003]
Substrates and products in Vicia faba: ATP + alpha-D-glucose 1-phosphate -> diphosphate + ADP-glucose [Crevillen 2003]
Source tissue in Vicia faba: embryo [Crevillen 2003]; endosperm [Crevillen 2003]; leaf [Crevillen 2003]; seed [Crevillen 2003]

Protein in Bacillus subtilis / Geobacillus stearothermophilus: studied in [Ballicora 2004]
Natural substrates and products in Bacillus subtilis / Geobacillus stearothermophilus: ATP + alpha-D-glucose 1-phosphate -> diphosphate + ADP-glucose (first committed step in synthesis of ADP-glucose) [Ballicora 2004]
Substrates and products in Bacillus subtilis / Geobacillus stearothermophilus: ATP + alpha-D-glucose 1-phosphate -> diphosphate + ADP-glucose [Ballicora 2004]
Subunits in Bacillus subtilis / Geobacillus stearothermophilus: heterotetramer [Ballicora 2004]
Names used in Bacillus subtilis / Geobacillus stearothermophilus: ADP-glucose pyrophosphorylase [Ballicora 2004]; ADPGlc PPase [Ballicora 2004]

Protein in Physcomitrium patens: studied in [Georgelis 2008a]
Natural substrates and products in Physcomitrium patens: ADP-glucose pyrophosphorylase catalyzes a rate-limiting step in starch synthesis [Georgelis 2008a]
Subunits in Physcomitrium patens: tetramer (AGPase is a heterotetramer comprised of two identical large and two identical small subunits in plants) [Georgelis 2008a]
Cloning in Physcomitrium patens: DNA and amino acid sequence determination and analysis, phylogenetic analysis, and determination and analysis of rates of evolution, the number of duplications in both large and small subunit genes and document changes in the patterns of AGPase evolution over time. The AGPase large subunit family occurs early in the history of land plants, while the earliest small subunit duplication occurs after the divergence of monocots and eudicots. The large subunit also has a larger number of gene duplications than does the small subunit, overview [Georgelis 2008a]
Names used in Physcomitrium patens: ADP-glucose pyrophosphorylase [Georgelis 2008a]; AGPase [Georgelis 2008a]

Protein in Escherichia coli K-12: studied in [Wang 2007b]
Natural substrates and products in Escherichia coli K-12: AGPase plays a key role in regulating starch biosynthesis in cereal seeds and is likely the most important determinant of seed strength [Wang 2007b]
Variants in Escherichia coli K-12: Escherichia coli mutant glgC gene, glgC16, encodes a highly active and allosterically insensitive AGPase, developing seeds from transgenic maize plants show up to 2-4-fold higher levels of AGPase activity in the presence of phosphate, phenotype, overview [Wang 2007b]
Cloning in Escherichia coli K-12: expression of mutant glgC16 in transgenic Zea mays under control of an endosperm-specific promoter using Agrobacterium tumefaciens-mediated transformation, expression analysis [Wang 2007b]
Names used in Escherichia coli K-12: ADP-glucose pyrophosphorylase [Wang 2007b]; AGPase [Wang 2007b]

Protein in Escherichia coli SG14: SG14 [Preiss 1978]
Natural substrates and products in Escherichia coli SG14: ATP + alpha-D-glucose 1-phosphate <=> diphosphate + ADP-glucose (first unique reaction in synthesis of alpha-1,4-glucosidic linkage) [Preiss 1978]; ATP + alpha-D-glucose 1-phosphate <=> diphosphate + ADP-glucose (major regulated step in the bacterial glycogen biosynthesis pathway) [Preiss 1978]
Substrates and products in Escherichia coli SG14: ATP + alpha-D-glucose 1-phosphate -> diphosphate + ADP-glucose (substrate binding studies: 1 mol glucose 1-phosphate per mol subunit, 4 mol ADP-glucose per mol tetrameric enzyme) [Preiss 1978]; ATP + alpha-D-glucose 1-phosphate <=> diphosphate + ADP-glucose (substrate binding studies: 1 mol glucose 1-phosphate per mol subunit, 4 mol ADP-glucose per mol tetrameric enzyme) [Preiss 1978]

Protein in Thermus caldophilus GK-24: GK-24 [Ko 1996]; studied in [Sohn 2006]
Substrates and products in Thermus caldophilus GK-24: ATP + alpha-D-glucose 1-phosphate <=> diphosphate + ADP-glucose (not: ITP) [Ko 1996]; ATP + alpha-D-glucose 1-phosphate <=> diphosphate + ADP-glucose (no substrate are GTP, dATP, CTP) [Ko 1996]; ATP + alpha-D-glucose 1-phosphate <=> diphosphate + ADP-glucose (no substrate is UTP) [Ko 1996]

Protein in Gladiolus hybrid cultivar: X2G9K3 [Seng 2016]
Function in Gladiolus hybrid cultivar: physiological function (transformation of AGPS1 into Arabidopsis thaliana rescues the phenotype of Aps1 mutants. Silencing of AGPS1 in gladiolus corms decreases the transcriptional levels of two genes and starch content. Starch synthesis is inhibited in leaf and corm sections and corm weight and cormel number are reduced significantly in the silenced plants) [Seng 2016]
Source tissue in Gladiolus hybrid cultivar: corm (highest levels of transcripts in cormel and corm) [Seng 2016]; cormel (highest levels of transcripts in cormel and corm) [Seng 2016]
Names used in Gladiolus hybrid cultivar: AGPS1 [Seng 2016]

Protein in Blastochloris viridis / Magnetospirillum fulvum / Rhodoblastus acidophilus / Rhodopila globiformis: studied in [Yung 1982, Yung 1981]
Substrates and products in Blastochloris viridis / Magnetospirillum fulvum / Rhodoblastus acidophilus / Rhodopila globiformis: ATP + alpha-D-glucose 1-phosphate <=> diphosphate + ADP-glucose [Yung 1982, Yung 1981]
Metals and ions in Blastochloris viridis / Magnetospirillum fulvum / Rhodoblastus acidophilus / Rhodopila globiformis: Mg2+ (requirement) [Yung 1982, Yung 1981]
Activators (+) in Blastochloris viridis / Magnetospirillum fulvum / Rhodoblastus acidophilus / Rhodopila globiformis: D-fructose 6-phosphate (activation) [Yung 1982]

Protein in Synechococcus sp. PCC6301: PCC6301 [Ballicora 2004]
Natural substrates and products in Synechococcus sp. PCC6301: ATP + alpha-D-glucose 1-phosphate -> diphosphate + ADP-glucose (first committed step in synthesis of ADP-glucose) [Ballicora 2004]
Substrates and products in Synechococcus sp. PCC6301: ATP + alpha-D-glucose 1-phosphate -> diphosphate + ADP-glucose [Ballicora 2004]

Protein in Solanum habrochaites: large subunit isoform AgpL1 [Petreikov 2006]
Variants in Solanum habrochaites: tomato plants harboring the gene AgpL1 for ADP-glucose pyrophosphorylase large subunit from wild species Solanum habrochaites show an increase in enzyme activity correlating with a prolonged expression of the L1 protein. The small subunit also remains for an extended period of fruit development due to prolonged stability of the heterotetramer in presence of the L1 protein. Mature fruit show an increased starch content and higher soluble solids [Petreikov 2006]
Application in Solanum habrochaites: agriculture (tomato plants harboring the gene AgpL1 for ADP-glucose pyrophosphorylase large subunit from wild species Solanum habrochaites show an increase in enzyme activity correlating with a prolonged expression of the L1 protein. The small subunit also remains for an extended period of fruit development due to prolonged stability of the heterotetramer in presence of the L1 protein. Mature fruit show an increased starch content and higher soluble solids) [Petreikov 2006]

Protein in Streptomyces coelicolor A3(2): glgC (P72394) [Asencion Diez 2012]
Substrates and products in Streptomyces coelicolor A3(2): ATP + alpha-D-glucose 1-phosphate <=> diphosphate + ADP-glucose (enzyme is specific for ATP and reaches similar activities in the directions of ADP-glucose synthesis or diphosphorolysis) [Asencion Diez 2012]; diphosphate + ADP-glucose <=> ATP + alpha-D-glucose 1-phosphate (enzyme reaches similar activities in the directions of ADP-glucose synthesis or diphosphorolysis) [Asencion Diez 2012]

Protein in Rhodospirillum rubrum ICPB 2204: ICPB 2204 [Preiss 1982]
Substrates and products in Rhodospirillum rubrum ICPB 2204: ATP + alpha-D-glucose 1-phosphate <=> diphosphate + ADP-glucose [Preiss 1982]

Protein in Solanum tuberosum LS2: AGPS2 (P55242) (LS2) [Zabawinski 2001]
Natural substrates and products in Solanum tuberosum LS2: ATP + alpha-D-glucose 1-phosphate -> diphosphate + ADP-glucose [Zabawinski 2001]

Protein in Solanum tuberosum LS1: AGPS1 (Q00081) (LS1) [Crevillen 2003]
Substrates and products in Solanum tuberosum LS1: ATP + alpha-D-glucose 1-phosphate -> diphosphate + ADP-glucose [Crevillen 2003]

Protein in Solanum tuberosum LS3: AGPS3 (P55243) (LS3) [Crevillen 2003]
Substrates and products in Solanum tuberosum LS3: ATP + alpha-D-glucose 1-phosphate -> diphosphate + ADP-glucose [Crevillen 2003]

Protein in Vicia faba SS1: AGPC (P52416) (SS1) [Crevillen 2003]
Substrates and products in Vicia faba SS1: ATP + alpha-D-glucose 1-phosphate -> diphosphate + ADP-glucose [Crevillen 2003]

Protein in Vicia faba SS2: AGPP (P52417) (SS2) [Crevillen 2003]
Substrates and products in Vicia faba SS2: ATP + alpha-D-glucose 1-phosphate -> diphosphate + ADP-glucose [Crevillen 2003]

Protein in Solanum tuberosum SS: P23509 (SS) [Salamone 2000]
Substrates and products in Solanum tuberosum SS: ATP + alpha-D-glucose 1-phosphate -> diphosphate + ADP-glucose [Salamone 2000]

Protein in Corynebacterium glutamicum: glgC (Q8NRD4) (specific activity of ADP-glucose pyrophosphorylase is 20fold higher in cells grown on glucose than in acetate- or lactate-grown cells) [Seibold 2007]
Variants in Corynebacterium glutamicum: enzyme inactivation mutant results in complete loss of glycogen in all media tested and a distinct lag phase upon inoculation of cells in minimal medium containing 750 mM NaCl. Inactivation does not affect survival of cells in stationary phase or its glutamate and lysine production [Seibold 2007]

Protein in Escherichia coli K-12 618: studied in [Wang 2007b]
Natural substrates and products in Escherichia coli K-12 618: AGPase plays a key role in regulating starch biosynthesis in cereal seeds and is likely the most important determinant of seed strength [Wang 2007b]

Protein in Streptococcus mutans ATCC 25175: glgC (M9TIK1), glgD (M9TG57) (M9TIK1 i.e. subunit GlgC, M9TG57 i.e. subunit GlgD) [Asencion Diez 2013]
Substrates and products in Streptococcus mutans ATCC 25175: ATP + alpha-D-glucose 1-phosphate -> diphosphate + ADP-glucose [Asencion Diez 2013]

Protein in no activity in Erwinia carotovora / no activity in Proteus vulgaris or Erwinia carotovora: studied in [Ribéreau-Gayon 1971]

Protein in no activity in Arabidopsis thaliana: subunit APS2 [Crevillen 2003]

References:
[Dietzler 1984] Dietzler, D.N.; Porter, S.E.; Roth, W.G.; Leckie, M.P. Identification of GTP as a physiologically relevant inhibitor of Escherichia coli ADP-glucose synthetase (1984), Biochem. Biophys. Res. Commun., 122, 289-296.
[Haugen 1976] Haugen, T.H.; Ishaque, A.; Preiss, J. Biosynthesis of bacterial glycogen. Characterization of the subunit structure of Escherichia coli B glucose-1-phosphate adenylyltransferase (EC 2.7.7.27) (1976), J. Biol. Chem., 251, 7880-7885.
[Yung 1982] Yung, S.G.; Preiss, J. Biosynthesis of bacterial glycogen: purification and structural and immunological properties of Rhodopseudomonas sphaeroides ADPglucose synthetase (1982), J. Bacteriol., 151, 742-749.
[Preiss 1982] Preiss, J.; Huebner, J.; Greenberg, E. Purification and structural properties of Rhodospirillum rubrum ADPglucose pyrophosphorylase (1982), Curr. Microbiol., 7, 257-262.
[Yung 1981] Yung, S.G.; Preiss, J. Biosynthesis of bacterial glycogen: purification and structural properties of Rhodospirillum tenue adenosine diphosphate glucose synthetase (1981), J. Bacteriol., 147, 101-109.
[Ribéreau-Gayon 1971] Ribéreau-Gayon, G.; Sabraw, A.; Lammel, C.; Preiss, J. Biosynthesis of bacterial glycogen IX: regulatory properties of the adenosine diphosphate glucose pyrophosphrylases of the Enterobacterieae (1971), Arch. Biochem. Biophys., 142, 675-692.
[Preiss 1978] Preiss, J. Regulation of adenosine diphosphate glucose pyrophosphorylase (1978), Adv. Enzymol. Relat. Areas Mol. Biol., 46, 317-381.
[Zabawinski 2001] Zabawinski, C.; Van Den Koornhuyse, N.; D'Hulst, C.; Schlichting, R.; Giersch, C.; Delrue, B.; Lacroix, J.M.; Preiss, J.; Ball, S. Starchless mutants of Chlamydomonas reinhardtii lack the small subunit of a heterotetrameric ADP-glucose pyrophosphorylase (2001), J. Bacteriol., 183, 1069-1077.
[Crevillen 2003] Crevillen, P.; Ballicora, M.A.; Merida, A.; Preiss, J.; Romero, J.M. The different large subunit isoforms of Arabidopsis thaliana ADP-glucose pyrophosphorylase confer distinct kinetic and regulatory properties to the heterotetrameric enzyme (2003), J. Biol. Chem., 278, 28508-28515.
[Salamone 2000] Salamone, P.R.; Greene, T.W.; Kavakli, I.H.; Okita, T.W. Isolation and characterization of a higher plant ADP-glucose pyrophosphorylase small subunit homotetramer (2000), FEBS Lett., 482, 113-118.
[Bae 1997] Bae, J.M.; Liu, J.R. Molecular cloning and characterization of two novel isoforms of the small subunit of ADPglucose pyrophosphorylase from sweet potato (1997), Mol. Gen. Genet., 254, 179-185.
[Ko 1996] Ko, J.H.; Kim, C.H.; Lee, D.S.; Kim, Y.S. Purification and characterization of a thermostable ADP-glucose pyrophosphorylase from Thermus caldophilus GK-24 (1996), Biochem. J., 319, 977-983.
[Ballicora 2004] Ballicora, M.A.; Iglesias, A.A.; Preiss, J. ADP-glucose pyrophosphorylase: A regulatory enzyme for plant starch synthesis (2004), Photosynth. Res., 79, 1-24.
[Kwak 2006] Kwak, M.S.; Noh, S.A.; Oh, M.; Huh, G.H.; Kim, K.; Lee, S.W.; Shin, J.S.; Bae, J.M. Two sweetpotato ADP-glucose pyrophosphorylase isoforms are regulated antagonistically in response to sucrose content in storage roots (2006), Gene, 366, 87-96.
[Sohn 2006] Sohn, H.; Kim, Y.S.; Jin, U.H.; Suh, S.J.; Lee, S.C.; Lee, D.S.; Ko, J.H.; Kim, C.H. Alteration of the substrate specificity of Thermus caldophilus ADP-glucose pyrophosphorylase by random mutagenesis through error-prone polymerase chain reaction (2006), Glycoconj. J., 23, 619-625.
[Seibold 2007] Seibold, G.; Dempf, S.; Schreiner, J.; Eikmanns, B.J. Glycogen formation in Corynebacterium glutamicum and role of ADP-glucose pyrophosphorylase (2007), Microbiology, 153, 1275-1285.
[Park 2006] Park, J.; Lee, Y.; Chung, W.; Lee, I.; Choi, J.; Lee, W.; Ezura, H.; Lee, S.; Kim, I. Modification of sugar composition in strawberry fruit by antisense suppression of an ADP-glucose pyrophosphorylase (2006), Mol. Breed., 17, 269-279.
[Chen 2007] Chen, L.S.; Qi, Y.P. Dithiothreitol decreases in vitro activity of ADP-glucose pyrophosphorylase from leaves of apple (Malus domestica Borkh.) and many other plant species (2007), Phytochem. Anal., 18, 300-305.
[Petreikov 2006] Petreikov, M.; Shen, S.; Yeselson, Y.; Levin, I.; Bar, M.; Schaffer, A.A. Temporally extended gene expression of the ADP-Glc pyrophosphorylase large subunit (AgpL1) leads to increased enzyme activity in developing tomato fruit (2006), Planta, 224, 1465-1479.
[Georgelis 2008a] Georgelis, N.; Braun, E.L.; Hannah, L.C. Duplications and functional divergence of ADP-glucose pyrophosphorylase genes in plants (2008), BMC Evol. Biol., 8, 232.
[Park 2007] Park, J.; Kim, I. Changes in the expression of ADP-glucose pyrophosphorylase genes during fruit ripening in strawberry (2007), Food Sci. Biotechnol., 16, 343-348.
[Wang 2007b] Wang, Z.; Chen, X.; Wang, J.; Liu, T.; Liu, Y.; Zhao, L.; Wang, G. Increasing maize seed weight by enhancing the cytoplasmic ADP-glucose pyrophosphorylase activity in transgenic maize plants (2007), Plant Cell, 88, 83-92.
[Kwak 2008] Kwak, M.S.; Oh, M.J.; Paek, K.H.; Shin, J.S.; Bae, J.M. Dissected effect of a transit peptide of the ADP-glucose pyrophosphorylase gene from sweetpotato (ibAGP2) in increasing foreign protein accumulation (2008), Plant Cell Rep., 27, 1359-1367.
[Asencion Diez 2012] Asencion Diez, M.D.; Peiru, S.; Demonte, A.M.; Gramajo, H.; Iglesias, A.A. Characterization of recombinant UDP- and ADP-glucose pyrophosphorylases and glycogen synthase to elucidate glucose-1-phosphate partitioning into oligo- and polysaccharides in Streptomyces coelicolor (2012), J. Bacteriol., 194, 1485-1493.
[Kuhn 2013] Kuhn, M.; Figueroa, C.; Iglesias, A.; Ballicora, M. The ancestral activation promiscuity of ADP-glucose pyrophosphorylases from oxygenic photosynthetic organisms (2013), BMC Evol. Biol., 13, 51.
[Seferoglu 2013] Seferoglu, A.B.; Baris, I.; Morgil, H.; Tulum, I.; Ozdas, S.; Cevahir, G.; Kavakli, I.H. Transcriptional regulation of the ADP-glucose pyrophosphorylase isoforms in the leaf and the stem under long and short photoperiod in lentil (2013), Plant Sci., 205-206, 29-37.
[Seng 2016] Seng, S.; Wu, J.; Sui, J.; Wu, C.; Zhong, X.; Liu, C.; Liu, C.; Gong, B.; Zhang, F.; He, J.; Yi, M. ADP-glucose pyrophosphorylase gene plays a key role in the quality of corm and yield of cormels in gladiolus (2016), Biochem. Biophys. Res. Commun., 474, 206-212.
[Sarma 2014] Sarma, K.; Sen, P.; Barooah, M.; Choudhury, M.D.; Roychoudhury, S.; Modi, M.K. Structural comparison, substrate specificity, and inhibitor binding of AGPase small subunit from monocot and dicot: present insight and future potential (2014), BioMed Res. Int., 2014, 583606.
[Asencion Diez 2013] Asencion Diez, M.D.; Demonte, A.M.; Guerrero, S.A.; Ballicora, M.A.; Iglesias, A.A. The ADP-glucose pyrophosphorylase from Streptococcus mutans provides evidence for the regulation of polysaccharide biosynthesis in Firmicutes (2013), Mol. Microbiol., 90, 1011-1027.